Organism: Actinobacillus pleuropneumoniae serotype 3 (strain JL03)

Member: D-alanine--D-alanine ligase, gene ddl (APJL_0021), UniProt B0BRH9, EC 6.3.2.4
  2 D-alanine + ATP = D-alanyl-D-alanine + ADP + phosphate + H(+) [RHEA:11224]
  Cofactors: Mg(2+), Mn(2+)
  Location: Cytoplasm
  Function: Cell wall formation.
  Evidence for the pathway: by sequence model
Member: Phospho-N-acetylmuramoyl-pentapeptide-transferase, gene mraY (APJL_0016), UniProt B0BRH4, EC 2.7.8.13
  UDP-N-acetyl-alpha-D-muramoyl-L-alanyl-gamma-D-glutamyl-meso-2,6-diaminopimeloyl-D-alanyl-D-alanine + di-trans,octa-cis-undecaprenyl phosphate = di-trans,octa-cis-undecaprenyl diphospho-N-acetyl-alpha-D-muramoyl-L-alanyl-D-glutamyl-meso-2,6-diaminopimeloyl-D-alanyl-D-alanine + UMP [RHEA:28386]
  Cofactors: Mg(2+)
  Location: Cell inner membrane; Multi-pass membrane protein
  Function: Catalyzes the initial step of the lipid cycle reactions in the biosynthesis of the cell wall peptidoglycan: transfers peptidoglycan precursor phospho-MurNAc-pentapeptide from UDP-MurNAc-pentapeptide onto the lipid carrier undecaprenyl phosphate, yielding undecaprenyl-pyrophosphoryl-MurNAc-pentapeptide, known as lipid I.
  Evidence for the pathway: by sequence model
Member: UDP-N-acetylglucosamine 1-carboxyvinyltransferase, gene murA (APJL_1299), UniProt B0BQM0, EC 2.5.1.7
  phosphoenolpyruvate + UDP-N-acetyl-alpha-D-glucosamine = UDP-N-acetyl-3-O-(1-carboxyvinyl)-alpha-D-glucosamine + phosphate [RHEA:18681]
  Location: Cytoplasm
  Evidence for the pathway: by sequence model
Member: UDP-N-acetylmuramate--L-alanine ligase, gene murC (APJL_0020), UniProt B0BRH8, EC 6.3.2.8
  UDP-N-acetyl-alpha-D-muramate + L-alanine + ATP = UDP-N-acetyl-alpha-D-muramoyl-L-alanine + ADP + phosphate + H(+) [RHEA:23372]
  Location: Cytoplasm
  Evidence for the pathway: by sequence model
Member: UDP-N-acetylglucosamine--N-acetylmuramyl-(pentapeptide) pyrophosphoryl-undecaprenol N-acetylglucosamine transferase, gene murG (APJL_0019), UniProt B0BRH7, EC 2.4.1.227
  di-trans,octa-cis-undecaprenyl diphospho-N-acetyl-alpha-D-muramoyl-L-alanyl-D-glutamyl-meso-2,6-diaminopimeloyl-D-alanyl-D-alanine + UDP-N-acetyl-alpha-D-glucosamine = di-trans,octa-cis-undecaprenyl diphospho-[N-acetyl-alpha-D-glucosaminyl-(1->4)]-N-acetyl-alpha-D-muramoyl-L-alanyl-D-glutamyl-meso-2,6-diaminopimeloyl-D-alanyl-D-alanine + UDP + H(+) [RHEA:31227]
  Location: Cell inner membrane; Peripheral membrane protein; Cytoplasmic side
  Evidence for the pathway: by sequence model
Member: Glutamate racemase, gene murI (APJL_1880), UniProt B0BT16, EC 5.1.1.3
  L-glutamate = D-glutamate [RHEA:12813]
  Function: Provides the (R)-glutamate required for cell wall biosynthesis.
  Evidence for the pathway: by sequence model

Pathway: peptidoglycan biosynthesis (cell wall biogenesis) in Actinobacillus pleuropneumoniae serotype 3 (strain JL03).
